Organism: Vibrio fischeri ES114
Source: RegPrecise 3
Regulator type: RNA regulatory element
Size: 4 genes in 1 operons
Method: comparative genomics reconstruction; positions are relative to the first gene's start codon

Regulated operons:
- moaA-moaC-moaD-moaE. Element: GGCTGCCATAACTCC... at -136 (score 103.1). Genes: moaA (VF_0940): Molybdenum cofactor biosynthesis protein MoaA; moaC (VF_0941): Molybdenum cofactor biosynthesis protein MoaC; moaD (VF_0942): Molybdenum cofactor biosynthesis protein MoaD; moaE (VF_0943): Molybdenum cofactor biosynthesis protein MoaE.

Regulon: MOCO_RNA_motif regulon
Biological process: Molybdopterin biosynthesis; Molybdenum homeostasis
Effector: Molybdenum
Regulator family: RF01055
Regulog: MOCO_RNA_motif - Vibrionales
